LINC00886 (Homo sapiens): relations recorded in Comparative Toxicogenomics Database

LINC00886 is affected by aristolochic acid A [PMID 33212167]; benzo[a]pyrene [PMID 32234424]; butanal [PMID 26079696]; cyclosporin A [PMID 27989131]; nickel atom [PMID 24768652, 25583101]; pentanal [PMID 26079696]; propofol [PMID 35238236].